KES1 (SGD:S000006066)
Organism: Saccharomyces cerevisiae S288C
Type: Gene Ontology causal activity model

Annotated activities:
- KES1 has lipid binding [PMID 20008566]
- KES1 acts in sphingolipid metabolic process [PMID 23593226]
- KES1 acts in endocytosis [PMID 15173322]
- KES1 acts in maintenance of cell polarity [PMID 17004323]
- KES1 acts in piecemeal microautophagy of the nucleus [PMID 15367582]
- KES1 acts in exocytosis [PMID 17004323]
- KES1 acts in sterol transport [PMID 16585271]
- KES1 acts in ER to Golgi ceramide transport [PMID 24213531]
- KES1 acts in post-Golgi vesicle-mediated transport [PMID 11916983]
- KES1 has oxysterol binding [PMID 16136145]
- KES1 has phosphatidic acid binding [PMID 20729555]
- KES1 has phosphatidylinositol-4,5-bisphosphate binding [PMID 11916983]
- KES1 has phosphatidylinositol-4-phosphate binding [PMID 20729555]
- KES1 has sterol transfer activity [PMID 20008566]
Other statements:
- KES1 (located in Golgi membrane) [PMID 11916983]
- KES1 (located in cytoplasm) [PMID 14562095]
- KES1 (located in cytosol) [PMID 26928762]